MNXR186556: reaction in the MetaNetX namespace

Reaction: 2 B12-Methylmalonyl-CoA-Mutase (MNXM1101059) + 2 triphosphate (MNXM332) + Oxidized-Flavoproteins (MNXM729102) + 4 RH (MNXM730255) = 2 ATP (MNXM3) + 2 Protein-Histidines (MNXM680853) + Reduced-Flavoproteins (MNXM728243) + 2 CPD-20918 (MNXM744325)
Not balanced or not checked.
Compounds:
- B12-Methylmalonyl-CoA-Mutase (MNXM1101059; seedM:cpd36649), C78H106CoN21O18P*2, charge -1, SMILES [*][NH2+][C@@H](CC1=CN=CN1[Co-3]123(C[C@H]4O[C@@H](N5C=NC6=C(N)N=CN=C65)[C@H](O)[C@@H]4O)N4C5=C(CCC(N)=O)[C@](C)(CC(N)=O)C4=C(C)C4=[N+]1[C@@](C)([C@H]1[C@H](CC(N)=O)[C@@](C)(CCC(=O)NC[C@@H](C)OP(=O)([O-])O[C@H]6[C@@H](O)[C@@H](N7C=NC8=CC(C)=C(C)C=C87)O[C@@H]6CO)C(=C(C)C6=[N+]2C(=C5)C(C)(C)[C@@H]6CCC(N)=O)N13)[C@@](C)(CC(N)=O)[C@@H]4CCC(N)=O)C([*])=O
- triphosphate (MNXM332; chebi:18036), O10P3, charge -5, SMILES O=P([O-])([O-])OP(=O)([O-])OP(=O)([O-])[O-]
- Oxidized-Flavoproteins (MNXM729102; seedM:cpd27744), C12H9N4O2*, charge 0, SMILES [*]N1C2=CC(C)=C(C)C=C2N=C2C(=O)NC(=O)N=C21
- RH (MNXM730255; seedM:cpd11855), *, charge 0, SMILES [*]
- ATP (MNXM3; chebi:30616), C10H12N5O13P3, charge -4, SMILES NC1=NC=NC2=C1N=CN2[C@@H]1O[C@H](COP(=O)([O-])OP(=O)([O-])OP(=O)([O-])[O-])[C@@H](O)[C@H]1O
- Protein-Histidines (MNXM680853; seedM:cpd27934), C6H8N3O*2, charge 1, SMILES [*][NH2+][C@@H](CC1=CNC=N1)C([*])=O
- Reduced-Flavoproteins (MNXM728243; seedM:cpd28070), C12H11N4O2*, charge 0, SMILES [*]N1C2=CC(C)=C(C)C=C2NC2C(=O)NC(=O)N=C21
- CPD-20918 (MNXM744325; seedM:cpd36940), C62H87CoN13O14P*2, charge -1, SMILES [*].[*].CC1=C(C)C=C2C(=C1)N=CN2[C@H]1O[C@H](CO)[C@@H](OP(=O)([O-])O[C@H](C)CNC(=O)CC[C@@]2(C)C3=C(C)C4=[N+]5C(=CC6=C(CCC(N)=O)[C@](C)(CC(N)=O)C7=C(C)C8=[N+]9[C@@](C)([C@@H]([C@@H]2CC(N)=O)N3[Co-2]59N67)[C@@](C)(CC(N)=O)[C@@H]8CCC(N)=O)C(C)(C)[C@@H]4CCC(N)=O)[C@H]1O

The same reaction in each source database:
- ModelSEED rxn45878: 2 ATP + 2 Protein-Histidines + Reduced-Flavoproteins + 2 CPD-20918 = 3 H+ + 2 Triphosphate + 4 RH + Oxidized-Flavoproteins + 2 B12-Methylmalonyl-CoA-Mutase
